MNXR143777: mannitol dehydrogenase (cytochrome)

Reaction: D-mannitol + 2 an oxidized c-type cytochrome = keto-D-fructose + 2 H(+) + 2 a reduced c-type cytochrome
Mass and charge balanced.
EC numbers: 1.1.2.2 (mannitol dehydrogenase (cytochrome))

The same reaction in each source database:
- MetaCyc MANNITOL-DEHYDROGENASE-CYTOCHROME-RXN: D-mannitol + 2 an oxidized c-type cytochrome = keto-D-fructose + 2 a reduced c-type cytochrome + 2 H+
